EC 1.14.14.47: nitric-oxide synthase (flavodoxin) (BRENDA)
Reaction: 2 L-arginine + 2 reduced flavodoxin + 2 O2 = 2 Nomega-hydroxy-L-arginine + 2 oxidized flavodoxin + 2 H2O
Class: Oxidoreductases > Acting on paired donors, with incorporation or reduction of molecular oxygen > With reduced flavin or flavoprotein as one donor, and incorporation of one atom of oxygen into the other donor
Synonyms: bNOS, GK1676, nitric oxide synthetase, NO synthase, NOS, SANOS, YumC
MetaCyc pathways: nitric oxide biosynthesis II (mammals); nitric oxide biosynthesis III (bacteria)
KEGG pathways: Biosynthesis of secondary metabolites

Protein in Bacillus subtilis: studied in [Wang 2007, Gusarov 2008, Hannibal 2011]; nos (O34453) [Pant 2002, Santolini 2006, Pant 2006, Holden 2015a, Holden 2016, Adak 2002, Brunel 2011, Holden 2014a, Holden 2015b, Pant 2005, Holden 2013]
Substrates and products in Bacillus subtilis: 2 L-arginine + 3 reduced flavodoxin + 4 O2 -> 2 L-citrulline + 2 nitric oxide + 3 oxidized flavodoxin + 4 H2O (product: overall reaction. Flavodoxins YkuN and YkuP support catalysis as kinetically competent redox partners. When an NADPH-utilizing bacterial flavodoxin reductase is added to reduce YkuP or YkuN, both support nitric oxide synthesis from either L-arginine or N-hydroxyarginine, with YkuN being more efficient) [Wang 2007]; 2 L-arginine + 3 reduced flavodoxin + 4 O2 -> 2 L-citrulline + 2 nitric oxide + 3 oxidized flavodoxin + 4 H2O (product: flavodoxins YkuN and YkuP as well as protein cisJ may be used as redox partners, enzyme uses different available cellular redox partner to support its NO synthesis) [Gusarov 2008]; 2 L-arginine + 3 reduced flavodoxin + 4 O2 -> 2 L-citrulline + 2 nitric oxide + 3 oxidized flavodoxin + 4 H2O [Hannibal 2011]; 2 L-arginine + 2 tetrahydrobiopterin + 2 O2 -> 2 Nomega-hydroxy-L-arginine + 2 oxidized tetrahydrobiopterin + 2 H2O [Adak 2002]; 2 L-arginine + 3 tetrahydrobiopterin + 4 O2 -> 2 L-citrulline + 2 nitric oxide + 3 oxidized tetrahydrobiopterin + 4 H2O (product: overall reaction) [Adak 2002]; 2 L-arginine + 3 tetrahydrofolate + 4 O2 -> 2 L-citrulline + 2 nitric oxide + 3 oxidized tetrahydrofolate + 4 H2O (product: overall reaction) [Adak 2002]; 2 Nomega-hydroxy-L-arginine + tetrahydrobiopterin + 2 O2 -> 2 L-citrulline + 2 nitric oxide + oxidized tetrahydrobiopterin + 2 H2O [Adak 2002]; ferrous bsNOS reacts with O2 to form a transient heme Fe(II)O2 species in the presence of either Arg or the reaction intermediate N-hydroxy-L-arginine. Disappearance of the Fe(II)O2 species is kinetically and quantitatively coupled to formation of a transient heme Fe(III)NO product, which then dissociates to form ferric NOS. NO formation requires a bound tetrahydropteridine, and the kinetic effects of this cofactor are consistent with it donating an electron to the Fe(II)O2 intermediate during the reaction. Dissociation of the heme Fe(III)NO product is much slower than in mammalian NOS [Adak 2002]; 2 L-arginine + 3 reduced flavodoxin + 4 O2 -> 2 L-citrulline + 2 nitric oxide + 3 oxidized flavodoxin + 4 H2O (product: overall reaction) [Holden 2014a]; NO production requires flavodoxin YkuN and a flavodoxin reductase, YumC fulfilling this requirement [Holden 2014a]; N-omega-hydroxy-L-arginine + reduced flavodoxin + 2 O2 -> 2 L-citrulline + 2 nitric oxide + oxidized flavodoxin + 2 H2O [Holden 2014a]
Cofactors in Bacillus subtilis: (6R)-L-erythro-5,6,7,8-tetrahydrobiopterin [Hannibal 2011]; enzyme is able to use several different redox partners [Hannibal 2011]; NADPH [Hannibal 2011]; tetrahydrofolate [Hannibal 2011, Pant 2002]; heme [Adak 2002]; tetrahydrobiopterin (NO formation requires a bound tetrahydropteridine, and the kinetic effects are consistent with it donating an electron to the Fe(II)O2 intermediate during the reaction) [Adak 2002]
Metals and ions in Bacillus subtilis: Iron (in the presence of L-arginine and tetrahydrofolate, wild-type and mutants W66F and W66H exist in the typical Fe(III) high-spin configuration) [Hannibal 2011]; Iron (resonance Raman and ATR-FTIR spectroscopic study. The resting native ferric NOS exhibits an exclusive five-coordinate high-spin iron status. The nyFe-CO and nyCO mode frequencies indicate a weaker electrostatic interaction between Arg and CO. NOS is characterized by a stronger Fe-S bond, a lower ny4 frequency, and a negative shift in the nyFe-CO/nyCO correlation. The effects of tetrahydrobioptein on NOS heme structure are minor compared to the ones reported on the enzyme from Mus musculus) [Santolini 2006]
Inhibitors (-) in Bacillus subtilis: 3-[2,4-di(6-amino-4-methylpyridin-2-yl)ethyl]benzonitrile (inhibitor binds to heme propionate A through a bifurcated H-bond and a pi-pi stacking interaction between the conserved Tyr and aminopyridine group) [Holden 2015a]; 6-[5-([4-[(6-amino-4-methylpyridin-2-yl)methyl]pyrrolidin-3-yl]oxy)pentyl]-4-methylpyridin-2-amine (binding is stabilized by a 3.2 A H-bond between the pyrrolidine ring and the carbonyl group of tetrahydrobiopterin) [Holden 2015a]; N,N'-[[(2S)-3-aminopropane-1,2-diyl]bis(oxymethylene-3,1-phenylene)]di(thiophene-2-carboximidamide) (inhibitor binds by extending outside the active site to interact with a surface adjacent to residue Y357) [Holden 2015a]; N1-[6-[2-(6-amino-4-methylpyridin-2-yl)ethyl]pyridin-2-yl]-N1,N2-dimethylethane-1,2-diamine (inhibitor binding distorts the pterin binding site by inducing an alternative rotameric position in residue W329. KS value 18.3 microM) [Holden 2015a]; 4-methylquinolin-2-amine (among the most potent aminoquinoline inhibitors tested, KS value 0.00080 mM) [Holden 2016]; quinolin-2-amine (among the most potent aminoquinoline inhibitors tested, KS value 0.00125 mM) [Holden 2016]; 3-bromo-7-nitroindazole [Holden 2014a]; 7-nitroindazole [Holden 2014a]; N-omega-nitro-L-arginine [Holden 2014a]; 6,6'-[(5-amino-1,3-phenylene)di(ethane-2,1-diyl)]bis(4-methylpyridin-2-amine) (compound interacts with the active site Glu243 and heme propionate D through a series of hydrogen bonds between the aminopyridine functional groups. Comparison with inhibition of mammalian NOS isoforms) [Holden 2015b]; 6,6'-[[5-(aminomethyl)-1,3-phenylene]di(ethane-2,1-diyl)]bis(4-methylpyridin-2-amine) (compound interacts with the active site Glu243 and heme propionate D through a series of hydrogen bonds between the aminopyridine functional groups. Comparison with inhibition of mammalian NOS isoforms) [Holden 2015b]; 6,6'-[[(2S,3S)-2-aminobutane-1,3-diyl]bis(oxymethanediyl)]bis(4-methylpyridin-2-amine) (compound impedes the growth of Bacillus subtilis under oxidative stress an is able to displace the tetrahydrobiopterin cofactor in the Bacillus subtilis enzyme but not in the mouse enzyme) [Holden 2013]; 6-([(3R,5S)-5-][[[[(6-amino-4-methylpyridin-2-yl)methoxy]methyl]pyrrolidin-3-yl]oxy]methyl)-4-methylpyridin-2-amine (compound impedes the growth of Bacillus subtilis under oxidative stress) [Holden 2013]
IC50 in Bacillus subtilis: 0.0273 mM for quinolin-2-amine (wild-type, pH not specified in the publication, temperature not specified in the publication) [Holden 2016]; 0.0366 mM for 4-methylquinolin-2-amine (wild-type, pH not specified in the publication, temperature not specified in the publication) [Holden 2016]; 0.0533 mM for 4-methylquinolin-2-amine (mutant I208V, pH not specified in the publication, temperature not specified in the publication) [Holden 2016]; 0.0639 mM for quinolin-2-amine (mutant I208V, pH not specified in the publication, temperature not specified in the publication) [Holden 2016]; 0.0027 mM for 7-nitroindazole (chimera between enzyme and flavodoxin YkuN, pH 7.4, 35°C) [Holden 2014a]; 0.0102 mM for N-omega-nitro-L-arginine (chimera between enzyme and flavodoxin YkuN, pH 7.4, 35°C) [Holden 2014a]
KM in Bacillus subtilis: 0.0001 mM for tetrahydrobiopterin (pH 7.6, 25°C) [Adak 2002]; 0.0004 mM for tetrahydrofolate (pH 7.6, 25°C) [Adak 2002]
kcat in Bacillus subtilis: 0.183 s-1 for tetrahydrobiopterin (pH 7.6, 25°C) [Adak 2002]
Function in Bacillus subtilis: physiological function (enzyme activity is important for maintaining normal growth at the log-to-stationary transition phase. Enzyme produces NO in living cells and uses available cellular redox partners that are not normally committed to NO production. The promiscuous bacterial reductase also supports NO synthesis by the oxygenase domain of mammalian nitric oxide synthase expressed in Escherichia coli) [Gusarov 2008]
Variants in Bacillus subtilis: W66F (mutation changes midpoint potential from -361 mV for wild-type to -427 mV. Mutant displays 2.5fold lower activity when reaction is supported by flavoproteins or NADPH instead of tetrahydrofolate) [Hannibal 2011]; W66H (mutation changes midpoint potential from -361 mV for wild-type to -302 mV. Activity is similar to wild-type) [Hannibal 2011]; E25A/E26A/E316A (mutant facilitates crystallization) [Holden 2015a]; E25A/E26A/E316A/Y357F (mutant facilitates crystallization) [Holden 2015a]; I208V (crystallization and inhibition data) [Holden 2016]; the proximal hydrogen bond modulation at residue W66 can selectively decrease or increase the electron donating properties of the proximal thiolate. The modulation controls the sigma-competition between distal and proximal ligands and controls the stability of various NOS intermediates. A fine tuning of the electron donation by the proximal ligand is required to allow at the same time oxygen activation and to prevent uncoupling reactions [Brunel 2011]; W66F (mutation modulates hydrogen bond interaction to the thiolate ligand which controls the stability of various NOS intermediates) [Brunel 2011]; W66H (mutation modulates hydrogen bond interaction to the thiolate ligand which controls the stability of various NOS intermediates) [Brunel 2011]; W66L (mutation modulates hydrogen bond interaction to the thiolate ligand which controls the stability of various NOS intermediates) [Brunel 2011]; W66Y (mutation modulates hydrogen bond interaction to the thiolate ligand which controls the stability of various NOS intermediates) [Brunel 2011]; a chimera between enzyme and flavodoxin YkuN is 8fold more active tan wild-type. Adding excess amounts of YkuN does not significantly alter activity [Holden 2014a]; P332G (mutation at the center of the dimer interface, mutant displays significantly more monomer content than wild-type) [Pant 2005]; P332G/A333S (mutation at the center of the dimer interface, both mutations are necessary to mimic interactions at the dimer interface displayed by the mouse enzyme) [Pant 2005]
Crystal structure in Bacillus subtilis: in complex with cofactor tetrahydrofolate and substrate L-arginine or the intermediate Nomega-hydroxy-L-arginine to 1.9 or 2.2 Å resolution, respectively [Pant 2002]; structures of the Fe(III)-NO complex with Nomega-hydroxy-L-arginine show a nearly linear nitrosyl group, and in one subunit, partial nitrosation of bound Nomega-hydroxy-L-arginine. In the Fe(II)-NO complexes, the protonated Nomega-hydroxy-L-arginine Nomega atom forms a short hydrogen bond with the heme-coordinated NO nitrogen, but active-site water molecules are out of hydrogen bonding range with the distal NO oxygen. The L-Arg guanidinium interacts more weakly and equally with both NO atoms, and an active-site water molecule hydrogen bonds to the distal NO oxygen [Pant 2006]; in complex with a number of inhibitors [Holden 2015a]; wild-tye and mutant I208V, in complex with inhibitors [Holden 2016]; wild-type in complex with inhibitors N-omega-nitro-L-arginine and 3-bromo-7-nitroindazole [Holden 2014a]; in complex with inhibitors that target both the active and pterin sites [Holden 2015b]; binding of substrate L-arginine or cofactor tetrahydrobiopterin converts nitric oxide synthase from a loose dimer, with an exposed active center and higher sensitivity to proteolysis, to a tight dimer competent for catalysis [Pant 2005]; incomplex with inhibitors 6-([(3R,5S)-5-][[[[(6-amino-4-methylpyridin-2-yl)methoxy]methyl]pyrrolidin-3-yl]oxy]methyl)-4-methylpyridin-2-amine and 6,6'-[[(2S,3S)-2-aminobutane-1,3-diyl]bis(oxymethanediyl)]bis(4-methylpyridin-2-amine) [Holden 2013]
Cloning in Bacillus subtilis: expression in Escherichia coli [Holden 2016]
Application in Bacillus subtilis: analysis (development of a robust enzyme assay for measuring NOS activity and inhibition) [Holden 2014a]
Names used in Bacillus subtilis: bNOS [Gusarov 2008]; NOS [Pant 2002]

Protein in Nocardia sp.: studied in [Chen 1994]
Substrates and products in Nocardia sp.: 2 L-arginine + 3 reduced flavodoxin + 4 O2 -> 2 L-citrulline + 2 nitric oxide + 3 oxidized flavodoxin + 4 H2O [Chen 1994]
Cofactors in Nocardia sp.: FAD [Chen 1994]; FMN [Chen 1994]; NADPH [Chen 1994]; tetrahydrobiopterin [Chen 1994]
Inhibitors (-) in Nocardia sp.: Ngamma-nitro-L-arginine (competitive) [Chen 1994]
Ki in Nocardia sp.: 0.0146 mM for Ngamma-nitro-L-arginine (pH 7.5, 25°C) [Chen 1994]
KM in Nocardia sp.: 0.0082 mM for L-arginine (pH 7.5, 25°C) [Chen 1994]
Specific activity in Nocardia sp.: 318 µmol/min/mg (pH 7.5, 25°C) [Chen 1994]
Localisation in Nocardia sp.: soluble [Chen 1994]
Purification in Nocardia sp.: partial [Chen 1994]

Protein in Geobacillus kaustophilus: GK1676 (Q5KZC5) [Sudhamsu 2006]
Substrates and products in Geobacillus kaustophilus: 2 L-arginine + 2 reduced flavodoxin + 2 O2 -> 2 Nomega-hydroxy-L-arginine + 2 oxidized flavodoxin + 2 H2O [Sudhamsu 2006]; 2 Nomega-hydroxy-L-arginine + reduced flavodoxin + 2 O2 -> 2 L-citrulline + 2 nitric oxide + oxidized flavodoxin + 2 H2O (product: in single turnover experiments with Nomega-hydroxy-L-arginine, NO forms only in the presence of (6R)-tetrahydro-L-biopterin) [Sudhamsu 2006]; addition of oxygen to ferrous NOS results in long-lived heme-oxy complexes in the presence (Soret peak 427 nm) and absence (Soret peak 413 nm) of substrates L-arginine and Nomega-hydroxy-L-arginine. The substrate-induced red shift correlates with hydrogen bonding between substrate and heme-bound oxygen resulting in conversion to a ferric heme-superoxy species [Sudhamsu 2006]
Cofactors in Geobacillus kaustophilus: tetrahydrobiopterin ((6R)-tetrahydro-L-biopterin) [Sudhamsu 2006]
Variants in Geobacillus kaustophilus: L356R (mutation Lys-356 (Bacillus subtilis NOS) to Arg-365 (gsNOS) substitution alters the conformation of a conserved Asp carboxylate, resulting in movement of an Ile residue toward the heme) [Sudhamsu 2006]
Subunits in Geobacillus kaustophilus: dimer (2 * 43000, calculated) [Sudhamsu 2006]
Molecular weight in Geobacillus kaustophilus: 86000 Da (gel filtration) [Sudhamsu 2006]
Thermal stability in Geobacillus kaustophilus: 80 °C (melting temperature) [Sudhamsu 2006]
Crystal structure in Geobacillus kaustophilus: to 3.2 A resolution. Residue Lys-356 (Bacillus subtilis NOS) is changed to Arg-365 (gsNOS), substitution alters the conformation of a conserved Asp carboxylate, resulting in movement of an Ile residue toward the heme [Sudhamsu 2006]
Cloning in Geobacillus kaustophilus: expression in Escherichia coli [Sudhamsu 2006]
Names used in Geobacillus kaustophilus: GK1676 [Sudhamsu 2006]

Protein in Sorangium cellulosum: studied in [Agapie 2009]
Substrates and products in Sorangium cellulosum: 2 L-arginine + 3 reduced flavodoxin + 4 O2 -> 2 L-citrulline + 2 nitric oxide + 3 oxidized flavodoxin + 4 H2O (tetrahydrobiopterin or tetrahydrofolate may act as redox partners; product: overall reaction) [Agapie 2009]
Cofactors in Sorangium cellulosum: iron-sulfur centre (the enzyme's reductase domain utilizes a 2Fe2S cluster for electron transfer) [Agapie 2009]; NADH (small preference for NADH over NADPH) [Agapie 2009]; NADPH (small preference for NADH over NADPH) [Agapie 2009]; tetrahydrobiopterin (or tetrahydrofolate) [Agapie 2009]; tetrahydrofolate (or tetrahydrobiopterin) [Agapie 2009]
Metals and ions in Sorangium cellulosum: Iron (the enzyme's reductase domain utilizes a 2Fe2S cluster for electron transfer) [Agapie 2009]
Subunits in Sorangium cellulosum: enzyme contains a catalytic oxygenase domain with a fused reductase domain. The reductase domain utilizes a 2Fe2S cluster for electron transfer [Agapie 2009]

Protein in Bacillus subtilis 168: nos (O34453) [Pant 2002, Santolini 2006, Pant 2006, Holden 2015a, Holden 2016, Adak 2002, Brunel 2011, Holden 2014a, Holden 2015b, Pant 2005, Holden 2013]
Substrates and products in Bacillus subtilis 168: 2 L-arginine + 2 tetrahydrobiopterin + 2 O2 -> 2 Nomega-hydroxy-L-arginine + 2 oxidized tetrahydrobiopterin + 2 H2O [Adak 2002]; 2 L-arginine + 3 tetrahydrobiopterin + 4 O2 -> 2 L-citrulline + 2 nitric oxide + 3 oxidized tetrahydrobiopterin + 4 H2O (product: overall reaction) [Adak 2002]; 2 L-arginine + 3 tetrahydrofolate + 4 O2 -> 2 L-citrulline + 2 nitric oxide + 3 oxidized tetrahydrofolate + 4 H2O (product: overall reaction) [Adak 2002]; 2 Nomega-hydroxy-L-arginine + tetrahydrobiopterin + 2 O2 -> 2 L-citrulline + 2 nitric oxide + oxidized tetrahydrobiopterin + 2 H2O [Adak 2002]; ferrous bsNOS reacts with O2 to form a transient heme Fe(II)O2 species in the presence of either Arg or the reaction intermediate N-hydroxy-L-arginine. Disappearance of the Fe(II)O2 species is kinetically and quantitatively coupled to formation of a transient heme Fe(III)NO product, which then dissociates to form ferric NOS. NO formation requires a bound tetrahydropteridine, and the kinetic effects of this cofactor are consistent with it donating an electron to the Fe(II)O2 intermediate during the reaction. Dissociation of the heme Fe(III)NO product is much slower than in mammalian NOS [Adak 2002]; 2 L-arginine + 3 reduced flavodoxin + 4 O2 -> 2 L-citrulline + 2 nitric oxide + 3 oxidized flavodoxin + 4 H2O (product: overall reaction) [Holden 2014a]; NO production requires flavodoxin YkuN and a flavodoxin reductase, YumC fulfilling this requirement [Holden 2014a]; N-omega-hydroxy-L-arginine + reduced flavodoxin + 2 O2 -> 2 L-citrulline + 2 nitric oxide + oxidized flavodoxin + 2 H2O [Holden 2014a]

Protein in Bacillus anthracis: studied in [Gusarov 2008]
Substrates and products in Bacillus anthracis: 2 L-arginine + 3 reduced flavodoxin + 4 O2 -> 2 L-citrulline + 2 nitric oxide + 3 oxidized flavodoxin + 4 H2O (product: flavodoxins YkuN and YkuP as well as protein cisJ may be used as redox partners, enzyme uses different available cellular redox partner to support its NO synthesis) [Gusarov 2008]
Function in Bacillus anthracis: physiological function (enzyme activity is important for maintaining normal growth at the log-to-stationary transition phase. Enzyme produces NO in living cells and uses available cellular redox partners that are not normally committed to NO production. The promiscuous bacterial reductase also supports NO synthesis by the oxygenase domain of mammalian nitric oxide synthase expressed in Escherichia coli) [Gusarov 2008]
Names used in Bacillus anthracis: bNOS [Gusarov 2008]

Protein in Staphylococcus aureus: nos (P0A004) (methicillin-resistant strain) [Bird 2002]
Crystal structure in Staphylococcus aureus: to 2.4 A resolution. Heme and inhibitor S-ethylisothiourea are bound at the active site, while the intersubunit site has NAD+ bound. Enzyme is a dimer, with NAD+ in the interface ligand binding site. Heme is buried in the interior of each monomer [Bird 2002]
Cloning in Staphylococcus aureus: expression in Escherichia coli [Bird 2002]
Names used in Staphylococcus aureus: SANOS [Bird 2002]

Protein in Deinococcus radiodurans: studied in [Buddha 2004]
Substrates and products in Deinococcus radiodurans: the complex between enzyme and the unusual tryptophanyl-tRNA synthetase TrpRS II catalyzes the regioselective nitration of tryptophan at the 4-position. The enzyme alone will catalyze 4-nitrotryptophan production, but yields are significantly enhanced by TrpRS II and ATP. 4-Nitro-tryptophan formation exhibits saturation behavior with tryptophan and is completely inhibited by the addition of the mammalian nitric-oxide synthase cofactor (6R)-5,6,7,8-tetrahydro-L-biopterin [Buddha 2004]
Activators (+) in Deinococcus radiodurans: tryptophan (stimulates oxidation of substrate L-arginine. Tryptophan or a derivative thereof may bind in the enzyme's pterin site, participate in arginine oxidation, and become nitrated at the 4-position) [Buddha 2004]

Protein in Geobacillus stearothermophilus: studied in [Kabir 2008]
Metals and ions in Geobacillus stearothermophilus: Iron (in the substrate-free form, the Fe-Cys stretching mode is detected at 342.5 per cm, similar to that of Bacillus subtilis NOS. The binding of L-Arg and N-hydroxy-L-arginine brings about a small decrease and increase in the Fe-Cys stretching frequency, respectively) [Kabir 2008]
Crystal structure in Geobacillus stearothermophilus: enzyme exhibits two conformations in the absence of substrate. The addition of L-Arg stabilizes the conformer more similar to the Mus muculus enzyme, whereas N-hydroxy-L-arginine stabilizes the conformer more similar to the Bacillus subtilis enzyme, although both substrates introduce a positive electrostatic potential to the distal heme pocket [Kabir 2008]

Protein in Bacillus subtilis subsp. subtilis: yumC (O05268) [Holden 2014b]
Names used in Bacillus subtilis subsp. subtilis: YumC [Holden 2014b]

Protein in Bacillus subtilis subsp. subtilis 168: yumC (O05268) [Holden 2014b]

References:
[Wang 2007] Wang, Z.; Lawson, R.J.; Buddha, M.R.; Wei, C.; Crane, B.R.; Munro, A.W.; Stuehr, D.J. Bacterial flavodoxins support nitric oxide production by Bacillus subtilis nitric-oxide synthase (2007), J. Biol. Chem., 282, 2196-2202.
[Gusarov 2008] Gusarov, I.; Starodubtseva, M.; Wang, Z.Q.; McQuade, L.; Lippard, S.J.; Stuehr, D.J.; Nudler, E. Bacterial nitric-oxide synthases operate without a dedicated redox partner (2008), J. Biol. Chem., 283, 13140-13147.
[Chen 1994] Chen, Y.; Rosazza, J. A bacterial nitric oxide synthase from a Nocardia species (1994), Biochem. Biophys. Res. Commun., 203, 1251-1258.
[Buddha 2004] Buddha, M.R.; Tao, T.; Parry, R.J.; Crane, B.R. Regioselective nitration of tryptophan by a complex between bacterial nitric-oxide synthase and tryptophanyl-tRNA synthetase (2004), J. Biol. Chem., 279, 49567-49570.
[Hannibal 2011] Hannibal, L.; Somasundaram, R.; Tejero, J.; Wilson, A.; Stuehr, D. Influence of heme-thiolate in shaping the catalytic properties of a bacterial nitric-oxide synthase (2011), J. Biol. Chem., 286, 39224-39235.
[Agapie 2009] Agapie, T.; Suseno, S.; Woodward, J.; Stoll, S.; Britt, R.; Marletta, M. NO formation by a catalytically self-sufficient bacterial nitric oxide synthase from Sorangium cellulosum (2009), Proc. Natl. Acad. Sci. USA, 106, 16221-16226.
[Bird 2002] Bird, L.; Ren, J.; Zhang, J.; Foxwell, N.; Hawkins, A.; Charles, I.; Stammers, D. Crystal structure of SANOS, a bacterial nitric oxide synthase oxygenase protein from Staphylococcus aureus (2002), Structure, 10, 1687-1696.
[Pant 2002] Pant, K.; Bilwes, A.M.; Adak, S.; Stuehr, D.J.; Crane, B.R. Structure of a nitric oxide synthase heme protein from Bacillus subtilis (2002), Biochemistry, 41, 11071-11079.
[Santolini 2006] Santolini, J.; Roman, M.; Stuehr, D.; Mattioli, T. Resonance Raman study of Bacillus subtilis NO synthase-like protein: Similarities and differences with mammalian NO synthases (2006), Biochemistry, 45, 1480-1489.
[Pant 2006] Pant, K.; Crane, B.R. Nitrosyl-heme structures of Bacillus subtilis nitric oxide synthase have implications for understanding substrate oxidation (2006), Biochemistry, 45, 2537-2544.
[Kabir 2008] Kabir, M.; Sudhamsu, J.; Crane, B.R.; Yeh, S.R.; Rousseau, D.L. Substrate-ligand interactions in Geobacillus stearothermophilus nitric oxide synthase (2008), Biochemistry, 47, 12389-12397.
[Holden 2015a] Holden, J.K.; Dejam, D.; Lewis, M.C.; Huang, H.; Kang, S.; Jing, Q.; Xue, F.; Silverman, R.B.; Poulos, T.L. Inhibitor bound crystal structures of bacterial nitric oxide synthase (2015), Biochemistry, 54, 4075-4082.
[Holden 2016] Holden, J.K.; Lewis, M.C.; Cinelli, M.A.; Abdullatif, Z.; Pensa, A.V.; Silverman, R.B.; Poulos, T.L. Targeting bacterial nitric oxide synthase with aminoquinoline-based inhibitors (2016), Biochemistry, 55, 5587-5594.
[Adak 2002] Adak, S.; Aulak, K.S.; Stuehr, D.J. Direct evidence for nitric oxide production by a nitric-oxide synthase-like protein from Bacillus subtilis (2002), J. Biol. Chem., 277, 16167-16171.
[Sudhamsu 2006] Sudhamsu, J.; Crane, B.R. Structure and reactivity of a thermostable prokaryotic nitric-oxide synthase that forms a long-lived oxy-heme complex (2006), J. Biol. Chem., 281, 9623-9632.
[Brunel 2011] Brunel, A.; Wilson, A.; Henry, L.; Dorlet, P.; Santolini, J. The proximal hydrogen bond network modulates Bacillus subtilis nitric-oxide synthase electronic and structural properties (2011), J. Biol. Chem., 286, 11997-12005.
[Holden 2014a] Holden, J.K.; Lim, N.; Poulos, T.L. Identification of redox partners and development of a novel chimeric bacterial nitric oxide synthase for structure activity analyses (2014), J. Biol. Chem., 289, 29437-29445.
[Holden 2015b] Holden, J.K.; Kang, S.; Hollingsworth, S.A.; Li, H.; Lim, N.; Chen, S.; Huang, H.; Xue, F.; Tang, W.; Silverman, R.B.; Poulos, T.L. Structure-based design of bacterial nitric oxide synthase inhibitors (2015), J. Med. Chem., 58, 994-1004.
[Pant 2005] Pant, K.; Crane, B.R. Structure of a loose dimer: an intermediate in nitric oxide synthase assembly (2005), J. Mol. Biol., 352, 932-940.
[Holden 2013] Holden, J.K.; Li, H.; Jing, Q.; Kang, S.; Richo, J.; Silverman, R.B.; Poulos, T.L. Structural and biological studies on bacterial nitric oxide synthase inhibitors (2013), Proc. Natl. Acad. Sci. USA, 110, 18127-18131.
[Holden 2014b] Holden, J.K.; Lim, N.; Poulos, T.L. Identification of redox partners and development of a novel chimeric bacterial nitric oxide synthase for structure activity analyses (2014), J. Biol. Chem., 289, 29437-29445 .